Synthetic pathway toward an ABC miktoarm 3‐arm star PPE via a sequential combination of ROMP, ROP, and ADMET polymerization
Advanced Macromolecular Architectures via Inorganic Polymers. Edip Ajvazi, et al. Macromol Rapid Commun. 2025 Nov 21;47(2). PMC12829527, F20

Synthetic pathway toward an ABC miktoarm 3‐arm star PPE via a sequential combination of ROMP, ROP, and ADMET polymerization. Reprinted with permission from [63]. Copyright 2015 Wiley Periodicals, Inc
